Organism: Homo sapiens

Regulation collected from pathway and interaction resources:
CTCF (Transcriptional repressor CTCF) induces transcription of [this gene product] [DoRothEA-A, ENCODE-proximal, ORegAnno, PAZAR, DoRothEA confidence A; PMID 22951020]
E2F4 (Transcription factor E2F4) regulates transcription of [this gene product] [HTRIdb; PMID 17531812]

Intercellular roles and location: ecm, secreted, secreted enzyme, secreted peptidase

Target: PRSS35
Identifier: Q8N3Z0
Protein name: Inactive serine protease 35